ASXL1 in AML
Organism: Homo sapiens
SIGNOR pathway: SIGNOR-AML-ASXL1

Additional sex combs-like 1 (ASXL1) is a member of the ASXL family and is involved in epigenetic regulation. ASXL mutations in AML are predominantly frameshift and nonsense mutations generating C-terminally truncated proteins, and are associated with a poor prognosis. The N-terminal ASXH domain mediates interaction with a nuclear ubiquitin carboxy-terminal hydrolase, BAP1. BAP1 is an essential component of the "polycomb repressive deubiquinase complex" (PR-DUB), which leads to gene repression. How ASXL1 mutations, mostly heterozygous somatic mutation, induce myeloid transformation is not fully understood. ASXL1 gene may act as a aploinsufficient or dominant negative tumor suppressor, since loss of ASXL1 function (in promoting H3K27me3) contributes to myeloid transformation and ASXL1 is specifically required for the increased expression of p15(INK4B), in response to oncogenic signaling. On the other hand, cancer-associated ASXL1 mutations aberrantly enhance BAP1. This hyperactive mutant ASXL1/BAP1 complex induces upregulation of posterior HOXA genes and IRF8, thus impairing multilineage differentiation of haematopoietic progenitors. (PMID: 30013160; PMID: 26470845)

Causal relations, from stimulus to outcome:
FLT3 (Receptor-type tyrosine-protein kinase FLT3) [receptor] up-regulates the activity of PI3K (complex) (indirect).
  Evidence (PMID 23246379; Mus musculus, BA/F3 cell): Grb10 transduces signal from FLT3 by direct interaction with p85 and Ba/F3-FLT3-ITD cells expressing Grb10 exhibits higher STAT5 activation. These results suggest that Grb10 binds to both normal and oncogenic FLT3 and induces PI3K-Akt and STAT5 signaling pathways resulting in an enhanced proliferation, survival and colony formation of hematopoietic cells.

BCORL1 (BCL-6 corepressor-like protein 1) up-regulates the activity of CTBP1 by binding.
  Evidence (PMID 17379597; Homo sapiens, HEK-293T cell): BCoR-L1 also interacts with the CtBP corepressor through a CtBP-interacting motif in its amino terminus. Furthermore, BCoR-L1 is located on the E-cadherin promoter, a known CtBP-regulated promoter, and represses the E-cadherin promoter activity in a reporter assay.

CTBP1 (C-terminal-binding protein 1) represses the expression of CDKN2A by transcriptional regulation (indirect).
  Evidence (PMID 23303449; Homo sapiens): Our findings suggest an important role of CtBP1 in the transcriptional control of p16INK4a and Brca1[.]. Additionally, the inhibitor of cyclin-dependent protein kinases (CDKs), p16INK4a, whose loss has been related to the pathogenesis of melanoma, was repressed by CtBP1 as well.

PI3K (complex: PIK3R1, PIK3CA) up-regulates the activity of AKT (protein family) by phosphorylation.
  Evidence (PMID 15526160; Homo sapiens): C-Kit promotes survival via PI3-kinase-dependent activation of Akt and phosphorylation of Bad, a pro-apoptotic molecule, at S136 in vivo.

CDKN2A (Cyclin-dependent kinase inhibitor 2A) down-regulates Proliferation (phenotype) (indirect).
  Evidence (PMID 7972006; Homo sapiens, carcinoma cell): Transfection of the p16INK4 cDNA expression vector into carcinoma cells inhibits their colony-forming efficiency and the p16INK4 expressing cells are selected against with continued passage in vitro. These results are consistent with the hypothesis that p16INK4 is a tumor-suppressor protein and that genetic and epigenetic abnormalities in genes controlling the G1 checkpoint can lead to both escape from senescence and cancer formation.

AKT (protein family: AKT1, AKT2, AKT3) down-regulates the activity of EZH2 [nuclear factor] by phosphorylation at Ser21 (CWRKRVKsEYMRLRQ).
  Evidence (PMID 16224021; Homo sapiens): Enhancer of zeste homolog 2 (ezh2) is a methyltransferase that plays an important role in many biological processes through its ability to trimethylate lysine 27 in histone h3. Here, we show that akt phosphorylates ezh2 at serine 21 and suppresses its methyltransferase activity by impeding ezh2 binding to histone h3

EZH2 (Histone-lysine N-methyltransferase EZH2) [nuclear factor] represses the expression of HOXA9 [nuclear factor] by transcriptional regulation.
  Evidence (PMID 20565746; Homo sapiens): These data support the proposed regulatory impact of particular PRC2-proteins in expression of HOXA9 and HOXA10 in NK/T-cells. In mammalian cells knockdown of PRC2 components EZH2 or PHF1 led to upregulated HOXA gene expression.

HOXA9 (Homeobox protein Hox-A9) [nuclear factor] down-regulates Differentiation (phenotype) (indirect).
  Evidence (PMID 14701735; Homo sapiens, hematopoietic stem cell): Here we demonstrate that MLL-ENL immortalizes cells mainly through inducing a reversible block on myeloid differentiation that is dependent on upregulation of Hoxa9 and Meis1 and that enforced expression of these two genes is sufficient to substitute for MLL-ENL function.

ASXL1 (Polycomb group protein ASXL1) increases the expression of CDKN2A by transcriptional regulation.
  Evidence (PMID 29967380; Mus musculus): Modeling ASXL1 mutation revealed impaired hematopoiesis caused by derepression of p16Ink4a through aberrant PRC1-mediated histone modification. These results indicated that loss of protein interaction between Asxl1 mutant and Bmi1 affected the activity of PRC1, and subsequent derepression of p16Ink4a by aberrant histone ubiquitination could induce cellular senescence, resulting in low-risk MDS-like phenotypes in Asxl1G643fs/+ mice.

ASXL1 represses the expression of HOXA9 [nuclear factor] by transcriptional regulation (indirect).
  Evidence (PMID 22897849; Homo sapiens): ASXL1 siRNA in human primary CD34+ cells form cord blood results in upregulation of HOXA5 and HOXA9 with ASXL1 knockdown (KD) as revealed by quantitative real-time PCR

ASXL1 up-regulates the activity of RARA [nuclear factor] by binding.
  Evidence (PMID 16606617; Homo sapiens, HeLa cell): Therefore, ASXL1, a vertebrate PcG/TrxG protein, may mediate RA-regulated cell growth by modulating RAR activity.Finally, the ASXL1-induced accumulation of acetylated H3 may enhance the RAR-mediated transcriptional activity. In this study, we demonstrate that mammalian ASXL1 interacts with the AF-2 AD core of RAR (and RXR) through a novel, promiscuous NR box (LVMQLL) and enhances transcriptional activity of the receptors in certain cells.

ASXL1 up-regulates the activity of NCOA1 [nuclear factor] by binding.
  Evidence (PMID 16606617; Homo sapiens): We also show that ASXL1 associates specifically with SRC-1 and cooperates synergistically in the transcriptional activation. Further data indicated that the transactivation domain (AD; amino acids 300–655) of ASXL1, newly defined in this study, interacts with the C-terminal AD2 (amino acids 1217–1441) of SRC-1, suggesting that one AD cooperates with the other AD in transcriptional activation by RAR.

ASXL1 up-regulates the activity of RXRA [nuclear factor] by binding.
  Evidence (PMID 16606617; Homo sapiens, HeLa cell): In this study, we demonstrate that mammalian ASXL1 interacts with the AF-2 AD core of RAR (and RXR) through a novel, promiscuous NR box (LVMQLL) and enhances transcriptional activity of the receptors in certain cells.

ASXL1 increases the expression of RARA [nuclear factor] by transcriptional regulation (indirect).
  Evidence (PMID 16606617; Homo sapiens): We also show that ASXL1 associates specifically with SRC-1 and cooperates synergistically in the transcriptional activation. Further data indicated that the transactivation domain (AD; amino acids 300–655) of ASXL1, newly defined in this study, interacts with the C-terminal AD2 (amino acids 1217–1441) of SRC-1, suggesting that one AD cooperates with the other AD in transcriptional activation by RAR.

RARA (Retinoic acid receptor alpha) [nuclear factor] up-regulates RXRA [nuclear factor] by binding.
  Evidence (PMID 1310351; Homo sapiens): Here we report that the transcriptional activity of rar and rxr can be reciprocally modulated by direct interactions between the two proteins

RARA [nuclear factor] represses the expression of CCNA1 by transcriptional regulation.
  Evidence (PMID 11090075; Homo sapiens, NB-4 cell): RARα is involved in the regulation of cyclin A1. Further studies using ligands selective for various retinoic acid receptors suggested that cyclin A1 expression is negatively regulated by activated RARα.

RXRA (Retinoic acid receptor RXR-alpha) [nuclear factor] up-regulates RARA [nuclear factor] by binding.
  Evidence (PMID 1310351; Homo sapiens): Here we report that the transcriptional activity of rar and rxr can be reciprocally modulated by direct interactions between the two proteins

NCOA1 (Nuclear receptor coactivator 1) [nuclear factor] up-regulates the activity of ASXL1 by binding.
  Evidence (PMID 16606617; Homo sapiens, HeLa cell): We also show that ASXL1 associates specifically with SRC-1 and cooperates synergistically in the transcriptional activation.Therefore, both the ability to bind SRC-1 and the autonomous activation of ASXL1 are required for its coactivator function. Further data indicated that the transactivation domain (AD; amino acids 300–655) of ASXL1, newly defined in this study, interacts with the C-terminal AD2 (amino acids 1217–1441) of SRC-1, suggesting that one AD cooperates with the other AD in transcriptional activation by RAR.

NCOA1 [nuclear factor] increases the expression of RARA [nuclear factor] by transcriptional regulation (indirect).
  Evidence (PMID 16606617; Homo sapiens): We also show that ASXL1 associates specifically with SRC-1 and cooperates synergistically in the transcriptional activation. Further data indicated that the transactivation domain (AD; amino acids 300–655) of ASXL1, newly defined in this study, interacts with the C-terminal AD2 (amino acids 1217–1441) of SRC-1, suggesting that one AD cooperates with the other AD in transcriptional activation by RAR.

CCNA1 (Cyclin-A1) up-regulates Proliferation (phenotype) (indirect).
  Evidence (PMID 15829981; Homo sapiens, ML-1 cell): SiRNA mediated silencing of cyclin A1 in highly cyclin A1 expressing ML1 leukemic cells significantly slowed S phase entry, decreased proliferation and inhibited colony formation.

Genes: AKT1, AKT2, AKT3, ASXL1, BCORL1, CCNA1, CDKN2A, CTBP1, EZH2, FLT3, HOXA9, NCOA1, PIK3CA, PIK3R1, RARA, RXRA